MNXR119581: anaerobic glycerol-3-phosphate dehydrogenase

Reaction: an electron-transfer quinol + dihydroxyacetone phosphate = an electron-transfer quinone + sn-glycerol 3-phosphate
Mass and charge balanced.
Compounds:
- an electron-transfer quinol (MNXM162252; metacycM:ETR-Quinols), C6H2O2*4, charge 0, SMILES [*]C1=C([*])C(O)=C([*])C([*])=C1O
- dihydroxyacetone phosphate (MNXM77; chebi:57642), C3H5O6P, charge -2, SMILES O=C(CO)COP(=O)([O-])[O-]
- an electron-transfer quinone (MNXM2824; metacycM:ETR-Quinones), C6O2*4, charge 0, SMILES [*]C1=C([*])C(=O)C([*])=C([*])C1=O
- sn-glycerol 3-phosphate (MNXM66; chebi:57597), C3H7O6P, charge -2, SMILES O=P([O-])([O-])OC[C@H](O)CO
EC numbers: 1.1.5.3 (glycerol-3-phosphate dehydrogenase)

The same reaction in each source database:
- MetaCyc RXN-15745: an electron-transfer quinone + sn-glycerol 3-phosphate => an electron-transfer quinol + glycerone phosphate
- ModelSEED rxn26196 (anaerobic glycerol-3-phosphate dehydrogenase; DL-glycerol 3-phosphate oxidase (misleading); FAD-GPDH; FAD-dependent glycerol-3-phosphate dehydrogenase; FAD-dependent sn-glycerol-3-phosphate dehydrogenase; FAD-linked L-glycerol-3-phosphate dehydrogenase; FAD-linked glycerol 3-phosphate dehydrogenase; L-3-glycerophosphate-ubiquinone oxidoreductase; L-glycerol-3-phosphate dehydrogenase (ambiguous); L-glycerophosphate dehydrogenase; NAD+-independent glycerol phosphate dehydrogenase; RXN0-5260.c; alpha-glycerophosphate dehydrogenase; alpha-glycerophosphate dehydrogenase (acceptor); flavin-linked glycerol-3-phosphate dehydrogenase; flavoprotein-linked L-glycerol 3-phosphate dehydrogenase; glycerol 3-phosphate cytochrome c reductase (misleading); glycerol phosphate dehydrogenase; glycerol phosphate dehydrogenase (FAD); glycerol phosphate dehydrogenase (acceptor); glycerol-3-phosphate CoQ reductase; glycerol-3-phosphate dehydrogenase; glycerol-3-phosphate dehydrogenase (flavin-linked); glycerol-3-phosphate:CoQ reductase; glycerophosphate dehydrogenase; mGPD; pyridine nucleotide-independent L-glycerol 3-phosphate dehydrogenase; sn-glycerol 3-phosphate oxidase (misleading); sn-glycerol 3-phosphate:quinone oxidoreductase; sn-glycerol-3-phosphate dehydrogenase; sn-glycerol-3-phosphate:(acceptor) 2-oxidoreductase; sn-glycerol-3-phosphate:acceptor 2-oxidoreductase): Glycerol-3-phosphate + ETR-Quinones = Glycerone-phosphate + ETR-Quinols
- ModelSEED rxn26215 (anaerobic glycerol-3-phosphate dehydrogenase; DL-glycerol 3-phosphate oxidase (misleading); FAD-GPDH; FAD-dependent glycerol-3-phosphate dehydrogenase; FAD-dependent sn-glycerol-3-phosphate dehydrogenase; FAD-linked L-glycerol-3-phosphate dehydrogenase; FAD-linked glycerol 3-phosphate dehydrogenase; L-3-glycerophosphate-ubiquinone oxidoreductase; L-glycerol-3-phosphate dehydrogenase (ambiguous); L-glycerophosphate dehydrogenase; NAD+-independent glycerol phosphate dehydrogenase; RXN0-5260.m; alpha-glycerophosphate dehydrogenase; alpha-glycerophosphate dehydrogenase (acceptor); flavin-linked glycerol-3-phosphate dehydrogenase; flavoprotein-linked L-glycerol 3-phosphate dehydrogenase; glycerol 3-phosphate cytochrome c reductase (misleading); glycerol phosphate dehydrogenase; glycerol phosphate dehydrogenase (FAD); glycerol phosphate dehydrogenase (acceptor); glycerol-3-phosphate CoQ reductase; glycerol-3-phosphate dehydrogenase; glycerol-3-phosphate dehydrogenase (flavin-linked); glycerol-3-phosphate:CoQ reductase; glycerophosphate dehydrogenase; mGPD; pyridine nucleotide-independent L-glycerol 3-phosphate dehydrogenase; sn-glycerol 3-phosphate oxidase (misleading); sn-glycerol 3-phosphate:quinone oxidoreductase; sn-glycerol-3-phosphate dehydrogenase; sn-glycerol-3-phosphate:(acceptor) 2-oxidoreductase; sn-glycerol-3-phosphate:acceptor 2-oxidoreductase): Glycerol-3-phosphate + ETR-Quinones = Glycerone-phosphate + ETR-Quinols
- ModelSEED rxn26244 (anaerobic glycerol-3-phosphate dehydrogenase; DL-glycerol 3-phosphate oxidase (misleading); FAD-GPDH; FAD-dependent glycerol-3-phosphate dehydrogenase; FAD-dependent sn-glycerol-3-phosphate dehydrogenase; FAD-linked L-glycerol-3-phosphate dehydrogenase; FAD-linked glycerol 3-phosphate dehydrogenase; L-3-glycerophosphate-ubiquinone oxidoreductase; L-glycerol-3-phosphate dehydrogenase (ambiguous); L-glycerophosphate dehydrogenase; NAD+-independent glycerol phosphate dehydrogenase; RXN0-5260.p; alpha-glycerophosphate dehydrogenase; alpha-glycerophosphate dehydrogenase (acceptor); flavin-linked glycerol-3-phosphate dehydrogenase; flavoprotein-linked L-glycerol 3-phosphate dehydrogenase; glycerol 3-phosphate cytochrome c reductase (misleading); glycerol phosphate dehydrogenase; glycerol phosphate dehydrogenase (FAD); glycerol phosphate dehydrogenase (acceptor); glycerol-3-phosphate CoQ reductase; glycerol-3-phosphate dehydrogenase; glycerol-3-phosphate dehydrogenase (flavin-linked); glycerol-3-phosphate:CoQ reductase; glycerophosphate dehydrogenase; mGPD; pyridine nucleotide-independent L-glycerol 3-phosphate dehydrogenase; sn-glycerol 3-phosphate oxidase (misleading); sn-glycerol 3-phosphate:quinone oxidoreductase; sn-glycerol-3-phosphate dehydrogenase; sn-glycerol-3-phosphate:(acceptor) 2-oxidoreductase; sn-glycerol-3-phosphate:acceptor 2-oxidoreductase): Glycerol-3-phosphate + ETR-Quinones = Glycerone-phosphate + ETR-Quinols
- ModelSEED rxn28696 (RXN0-5260.d; DL-glycerol 3-phosphate oxidase (misleading); FAD-GPDH; FAD-dependent glycerol-3-phosphate dehydrogenase; FAD-dependent sn-glycerol-3-phosphate dehydrogenase; FAD-linked L-glycerol-3-phosphate dehydrogenase; FAD-linked glycerol 3-phosphate dehydrogenase; L-3-glycerophosphate-ubiquinone oxidoreductase; L-glycerol-3-phosphate dehydrogenase (ambiguous); L-glycerophosphate dehydrogenase; NAD+-independent glycerol phosphate dehydrogenase; alpha-glycerophosphate dehydrogenase; alpha-glycerophosphate dehydrogenase (acceptor); anaerobic glycerol-3-phosphate dehydrogenase; flavin-linked glycerol-3-phosphate dehydrogenase; flavoprotein-linked L-glycerol 3-phosphate dehydrogenase; glycerol 3-phosphate cytochrome c reductase (misleading); glycerol phosphate dehydrogenase; glycerol phosphate dehydrogenase (FAD); glycerol phosphate dehydrogenase (acceptor); glycerol-3-phosphate CoQ reductase; glycerol-3-phosphate dehydrogenase; glycerol-3-phosphate dehydrogenase (flavin-linked); glycerol-3-phosphate:CoQ reductase; glycerophosphate dehydrogenase; mGPD; pyridine nucleotide-independent L-glycerol 3-phosphate dehydrogenase; sn-glycerol 3-phosphate oxidase (misleading); sn-glycerol 3-phosphate:quinone oxidoreductase; sn-glycerol-3-phosphate dehydrogenase; sn-glycerol-3-phosphate:(acceptor) 2-oxidoreductase; sn-glycerol-3-phosphate:acceptor 2-oxidoreductase): Glycerol-3-phosphate + ETR-Quinones = Glycerone-phosphate + ETR-Quinols
- ModelSEED rxn28698 (RXN0-5260.w; DL-glycerol 3-phosphate oxidase (misleading); FAD-GPDH; FAD-dependent glycerol-3-phosphate dehydrogenase; FAD-dependent sn-glycerol-3-phosphate dehydrogenase; FAD-linked L-glycerol-3-phosphate dehydrogenase; FAD-linked glycerol 3-phosphate dehydrogenase; L-3-glycerophosphate-ubiquinone oxidoreductase; L-glycerol-3-phosphate dehydrogenase (ambiguous); L-glycerophosphate dehydrogenase; NAD+-independent glycerol phosphate dehydrogenase; alpha-glycerophosphate dehydrogenase; alpha-glycerophosphate dehydrogenase (acceptor); anaerobic glycerol-3-phosphate dehydrogenase; flavin-linked glycerol-3-phosphate dehydrogenase; flavoprotein-linked L-glycerol 3-phosphate dehydrogenase; glycerol 3-phosphate cytochrome c reductase (misleading); glycerol phosphate dehydrogenase; glycerol phosphate dehydrogenase (FAD); glycerol phosphate dehydrogenase (acceptor); glycerol-3-phosphate CoQ reductase; glycerol-3-phosphate dehydrogenase; glycerol-3-phosphate dehydrogenase (flavin-linked); glycerol-3-phosphate:CoQ reductase; glycerophosphate dehydrogenase; mGPD; pyridine nucleotide-independent L-glycerol 3-phosphate dehydrogenase; sn-glycerol 3-phosphate oxidase (misleading); sn-glycerol 3-phosphate:quinone oxidoreductase; sn-glycerol-3-phosphate dehydrogenase; sn-glycerol-3-phosphate:(acceptor) 2-oxidoreductase; sn-glycerol-3-phosphate:acceptor 2-oxidoreductase): Glycerol-3-phosphate + ETR-Quinones = Glycerone-phosphate + ETR-Quinols
